10-methyl-trans-dodec-2-enoyl-ACP (cpd11510) in ModelSEED biochemistry

formula C24H43N2O8PRS, charge -1, mass 551.0

Formed in:
- 10-methyl-3-hydroxy-dodecanoyl-ACP <=> H2O + 10-methyl-trans-dodec-2-enoyl-ACP (rxn05373, EC 4.2.1.0)
Consumed in:
- NADPH + H+ + 10-methyl-trans-dodec-2-enoyl-ACP <=> NADP + 10-methyl-dodecanoyl-ACP (rxn05374, EC 1.3.1.0)
- NADH + H+ + 10-methyl-trans-dodec-2-enoyl-ACP <=> NAD + 10-methyl-dodecanoyl-ACP (rxn05436, EC 1.3.1.0)